MNXR204050: reaction in the MetaNetX namespace

Reaction: 6-beta-OH-gliclazide-glucuronide (MNXM1560296) [side 1] + H(+) (MNXM1) [side 1] + ADP (MNXM40333) [side 1] + phosphate (MNXM9) [side 1] = 6-beta-OH-gliclazide-glucuronide (MNXM1560296) [side 2] + ATP (MNXM3) [side 1] + H2O (WATER) [side 1]
Mass and charge balanced. Transport between compartments.
Compounds:
- 6-beta-OH-gliclazide-glucuronide (MNXM1560296; vmhM:6bhglzglc), C21H27N3O10S, charge -2, SMILES CC1=CC=C(S(=O)(=O)NC(=O)[N-]N2CC3CCC(OC4OC(C(=O)[O-])C(O)C(O)C4O)C3C2)C=C1
- H(+) (MNXM1; mnx:PROTON), H, charge 1, SMILES [H+]
- ADP (MNXM40333; chebi:456216), C10H12N5O10P2, charge -3, SMILES NC1=NC=NC2=C1N=CN2[C@@H]1O[C@H](COP(=O)([O-])OP(=O)([O-])[O-])[C@@H](O)[C@H]1O
- phosphate (MNXM9; chebi:43474), HO4P, charge -2, SMILES [H]OP(=O)([O-])[O-]
- ATP (MNXM3; chebi:30616), C10H12N5O13P3, charge -4, SMILES NC1=NC=NC2=C1N=CN2[C@@H]1O[C@H](COP(=O)([O-])OP(=O)([O-])OP(=O)([O-])[O-])[C@@H](O)[C@H]1O
- H2O (WATER; mnx:WATER), H2O, charge 0, SMILES [H]O[H]

The same reaction in each source database:
- VMH 6BHGLZGLCabc: Water [cytosol] + ATP [cytosol] + 6-beta-OH-gliclazide-glucuronide [extracellular] => h [cytosol] + ADP [cytosol] + hydrogenphosphate [cytosol] + 6-beta-OH-gliclazide-glucuronide [cytosol]
